Text mining of the figure suggests these Homo sapiens genes: SKP1, CUL1, RBX1

Caption: The main pathway for regulation of transcription by auxin. Auxin-inducible genes have AREs in their promoters, which are bound by dimers of the ARF protein family. Gene expression is prevented by recruitment of Aux/IAA transcriptional repressors to these promoters via their interaction with the ARFs. Aux/IAAs recruit TPL family corepressors, which in turn recruit chromatin modifying enzymes (not shown) that stabilize the repressed state. The steps in the auxin response pathway are indicated by the numbered arrows. 1, Auxin acts as a molecular glue bringing together Aux/IAAs and F-box proteins of the TIR1/AFB family. 2, These F-box proteins are part of an SCF-type E3 ubiquitin protein ligase complex that transfers activated ubiquitin (Ub) from an E1/E2 enzyme system. 3, Polyubiquitination of the Aux/IAAs results in their degradation. 4, This releases repression at ARE-containing promoters.
Paper: Auxin Signaling. Ottoline Leyser. Plant Physiol. 2018 Jan;176(1):465-479. PMC5761761, F1
Pathway figure: The main pathway for regulation of transcription by auxin
